Caption: Accumulation of individual (A) glucosinolates; (B) phenolic compounds; (C) carotenoids; and (D) chlorophylls in broccoli sprouts treated with UV light and MJ. Identified compounds are located in their corresponding biosynthetic pathway. Dashed arrows represent multiple enzymatic steps. The numbering of compounds corresponds to the peak number assigned in for A, for B, and for C and D. Numbers in red correspond to compounds whose concentration decreased or remained unaffected by all treatments compared to its control; and in black, increased. From the latter group, phenolic compounds 4, 9, 11, 12, 15, and 17 (in B) were taken as the most representative. Concentrations (in mmol/kg DW or mg/kg DW) correspond to data presented in for A, for B, and for C and D. For treatments with MJ (green), 65 mL of a 25 µM MJ solution were exogenously sprayed to broccoli sprouts every 12 h from sowing day until the 8th day after sowing. For treatments with UVA (red) and UVB (blue) lights, broccoli sprouts were exposed for 120 min to doses of 9.47 and 7.16 W/m2 respectively, on the 7th day after sowing. Harvest of treated and non-treated sprouts occurred on the 8th day after sowing. The higher the color block, the greater the compound’s accumulation after a given treatment. Abbreviations: Dry weight (DW); Methyl Jasmonate (MJ); Ultraviolet (UV); Glucoiberin (GIB); Progoitrin (PRO); Glucoraphanin (GRA); 4-hydroxy-glucobrassicin (4-HGBS); Glucoerucin (GER); Glucobrassicin (GBS); 4-methoxy-glucobrassicin (4-MGBS), Neoglucobrassicin (NGBS); Galloyl quinic acid (GQA); Gallic acid derivative (GAD); Gallic acid hexoside II (GAH II); p-hydroxybenzoic acid (p-HBA); 1-O-sinapoyl-β-d-glucose (1-O-S-β-d-g); 1,2-diferulolylgentiobiose (1,2-diFG); 5-sinapoylquinic acid (5-SQA); Kaempferol 3-O-sinapoyl-sophoroside 7-O-glucoside (K-3-O-S-so-7-O-g); 1-sinapoyl-2′-ferulolylgentiobiose (1-S-2-FG).
Paper: UVA, UVB Light, and Methyl Jasmonate, Alone or Combined, Redirect the Biosynthesis of Glucosinolates, Phenolics, Carotenoids, and Chlorophylls in Broccoli Sprouts. Melissa Moreira-Rodríguez, et al. Int J Mol Sci. 2017 Nov;18(11):2330. PMC5713299, F4
Pathway figure: Accumulation of individual (A) glucosinolates; (B) phenolic compounds; (C) carotenoids; and (D) chlorophylls in broccoli sprouts treated with UV light and MJ
